Automatic matches of the figure's words to Homo sapiens gene names (unchecked): GGPS1, AP2A1, TFAP2A, AP2A2, ENO1, SMOX, PAOX, SLC26A4, PTGDS

Caption: Effect of PHY-mediated temperature perception on tomato metabolism regulation. The rise of AT shifts the balance to the inactive Pr form, which promotes the Chl degradation pathway in source leaves through the transcriptional up-regulation of Chl catabolic enzyme-associated genes. Additionally, reduced levels of Pfr impair carotenoid accumulation in both leaves and ripe fruits, through the transcriptional down-regulation of carotenoid biosynthetic and master ripening regulator genes.
Paper: Phytochrome-Dependent Temperature Perception Modulates Isoprenoid Metabolism. Ricardo Bianchetti, et al. Plant Physiol. 2020 Jul;183(3):869-882. PMC7333726, F7
Pathway figure: Phytochrome-Dependent Temperature Perception Modulates Isoprenoid Metabolism
